Pentose Phosphate Pathway in Blattabacterium cuenoti
Subsystem of González-Domenech2012_MetabolicNetwork_iCG230 (BioModels MODEL1110130001), a genome-scale metabolic model of Blattabacterium cuenoti. It holds 5 reactions and 5 genes.

reaction | equation | compartment | EC | gene rule | PMID
RPI: ribose-5-phosphate isomerase | alpha-D-Ribose 5-phosphate_C5H9O8P <-> D-Ribulose 5-phosphate_C5H9O8P | cytosol | 5.3.1.6 | BPLAN_345 | 19880743
RPE: ribulose 5-phosphate 3-epimerase | D-Ribulose 5-phosphate_C5H9O8P <-> D-Xylulose 5-phosphate_C5H9O8P | cytosol | 5.1.3.1 | BPLAN_293 | 19880743
TKT1: transketolase | alpha-D-Ribose 5-phosphate_C5H9O8P + D-Xylulose 5-phosphate_C5H9O8P <-> Glyceraldehyde 3-phosphate_C3H5O6P + Sedoheptulose 7-phosphate_C7H13O10P | cytosol | 2.2.1.1 | BPLAN_239 and BPLAN_238 | 19880743
TALA: transaldolase | Glyceraldehyde 3-phosphate_C3H5O6P + Sedoheptulose 7-phosphate_C7H13O10P <-> D-Erythrose 4-phosphate_C4H7O7P + D-Fructose 6-phosphate_C6H11O9P | cytosol | 2.2.1.2 | BPLAN_422 | 19880743
TKT2: transketolase | D-Erythrose 4-phosphate_C4H7O7P + D-Xylulose 5-phosphate_C5H9O8P <-> D-Fructose 6-phosphate_C6H11O9P + Glyceraldehyde 3-phosphate_C3H5O6P | cytosol | 2.2.1.1 | BPLAN_239 and BPLAN_238 | 19880743